Treg Cell
Rostock disease maps (immune cells, liver, lysosome). Organism: Homo sapiens.

Interactions:
1. IL2 [DC / NKT / macrophage / CD4+ T cell] => IL2 (transport; PMID 15034008)
2. IL2 + il2 receptor (IL2RA:IL2RB:IL2RG) [Treg cell] => IL2RA:IL2RB:IL2:IL2RG [Treg cell] (association; PMID 30864147, 29445371)
3. IL2RA:IL2RB:IL2:IL2RG [Treg cell] activates receptor signaling pathway via jak-stat [Treg cell] (PMID 30864147)
4. STAT5A [Treg cell] => STAT5A [Treg cell] (requires receptor signaling pathway via jak-stat [Treg cell]; PMID 30864147)
5. FOXP3 mRNA [Treg cell nucleus] => FOXP3 [Treg cell] (catalysed by SMAD2:SMAD3:SMAD4 {active} [Treg cell], STAT5A [Treg cell]; PMID 30864147)
6. IL2RG mRNA [Treg cell nucleus] => IL2RA [Treg cell] (catalysed by FOXP3 [Treg cell], STAT5A [Treg cell]; PMID 31024554, 18510923)
7. IL2RB mRNA [Treg cell nucleus] => IL2RB [Treg cell] (catalysed by FOXP3 [Treg cell], STAT5A [Treg cell]; PMID 31024554, 18510923)
8. IL2RA mRNA [Treg cell nucleus] => IL2RG [Treg cell] (catalysed by FOXP3 [Treg cell], STAT5A [Treg cell]; PMID 31024554, 18510923)
9. FOXP3 [Treg cell] activates treg response [Treg cell] (PMID 29236782)
10. FOXP3 [Treg cell] inhibits RORC [Th17 cell] (PMID 18434325, 19439651)
11. TGFB1 mRNA [Treg cell nucleus] => TGFB1 [Treg cell] (catalysed by FOXP3 [Treg cell]; PMID 29236782)
12. EBI3 mRNA [Treg cell nucleus] => EBI3 [Treg cell] (catalysed by FOXP3 [Treg cell]; PMID 29236782)
13. IL10 mRNA [Treg cell nucleus] => IL10 [Treg cell] (catalysed by FOXP3 [Treg cell]; PMID 29236782)
14. IL12A mRNA [Treg cell nucleus] => IL12A [Treg cell] (transport; catalysed by FOXP3 [Treg cell]; PMID 29236782)
15. RORC [Th17 cell] activates IL21 [Th17 cell] (PMID 17581537)
16. RORC [Th17 cell] activates il17 (IL17A:IL17F) [Th17 cell] (PMID 23021777)
17. RORC [Th17 cell] activates th17 response [Th17 cell] (PMID 19499530)
18. IL21 [Th17 cell] activates th17 response [Th17 cell] (PMID 17581537)
19. il17 (IL17A:IL17F) [Th17 cell] activates pro-inflammatory mediators [Th17 cell]
20. il17 (IL17A:IL17F) [Th17 cell] activates neurotphils and monocytes chemotaxis [Th17 cell] (PMID 22566565, 20228199)
21. TGFB1 [Treg cell] => TGFB1 (transport; PMID 29236782)
22. TGFB1 + TGFBR1 [Treg cell] => TGFBR1:TGFB1 {active} [Treg cell] (association; PMID 30864147, 29445371)
23. TGFB1 activates treg response [Treg cell] (PMID 29236782, 2068080)
24. TGFB1 activates treg response
25. SMAD2:SMAD3 [Treg cell] => SMAD2:SMAD3 [Treg cell] (catalysed by TGFBR1:TGFB1 {active} [Treg cell]; PMID 30864147, 29445371)
26. SMAD2:SMAD3 [Treg cell] + SMAD4 [Treg cell] => SMAD2:SMAD3:SMAD4 {active} [Treg cell] (association; PMID 30864147, 29445371)
27. EBI3 [Treg cell] + IL12A [Treg cell] => il35 (EBI3:IL12A) [Treg cell] (association)
28. il35 (EBI3:IL12A) [Treg cell] => il35 (IL12A:EBI3) (transport; PMID 29236782)
29. il35 (IL12A:EBI3) + il35 receptor (IL12RB2:IL6ST) [iTreg 35 cells] => il35 receptor (IL12A:EBI3:IL12RB2:IL6ST) {active} [iTreg 35 cells] (association; PMID 20680806)
30. IL10 and il35 (IL12A:EBI3) inhibits th2 response [Th2 Cell] (PMID 28316998, 26234373, 28831210)
31. IL10 and il35 (IL12A:EBI3) inhibits th1 response [Th1 cell] (PMID 28316998, 26234373, 28831210)
32. IL10 and il35 (IL12A:EBI3) inhibits th17 response [Th17 cell] (PMID 28316998, 26234373, 28831210)
33. il35 receptor (IL12A:EBI3:IL12RB2:IL6ST) {active} [iTreg 35 cells] activates receptor signaling pathway via jak-stat [iTreg 35 cells] (PMID 22306691)
34. receptor signaling pathway via jak-stat [iTreg 35 cells] activates STAT1 {active} [iTreg 35 cells] (PMID 22306691)
35. receptor signaling pathway via jak-stat [iTreg 35 cells] activates STAT4 {active} [iTreg 35 cells] (PMID 22306691)
36. EBI3 mRNA [iTreg 35 cells] => EBI3 [iTreg 35 cells] (catalysed by STAT1 {active} [iTreg 35 cells], STAT4 {active} [iTreg 35 cells]; PMID 29236782, 22306691)
37. IL12A mRNA [iTreg 35 cells] => IL12A [iTreg 35 cells] (transport; catalysed by STAT1 {active} [iTreg 35 cells], STAT4 {active} [iTreg 35 cells]; PMID 29236782, 22306691)
38. EBI3 [iTreg 35 cells] + IL12A [iTreg 35 cells] => il35 (EBI3:IL12A) [iTreg 35 cells] (association; PMID 22306691)
39. il35 (EBI3:IL12A) [iTreg 35 cells] => il35 (IL12A:EBI3) (transport; PMID 22306691)
40. IL10 [Treg cell] => IL10 (transport; PMID 29236782)
41. IL10 + il10r (IL10RA:IL10RB) [Th2 Cell] => il10r (IL10RA:IL10RB:IL10) {active} [Th2 Cell] (association; PMID 27166557)
42. IL10 inhibits IFNG [Th1 cell] (PMID 21314640)
43. il10r (IL10RA:IL10RB:IL10) {active} [Th2 Cell] activates GZMB [Th2 Cell] (PMID 27166557)
44. GZMB [Th2 Cell] inhibits th2 response [Th2 Cell] (PMID 27166557)
45. IFNG [Th1 cell] activates th1 response [Th1 cell] (PMID 21314640)
46. IL2RA [Treg cell] => IL2RA (transport; PMID 31024554)
47. IL2RB [Treg cell] => IL2RB (transport; PMID 31024554)
48. IL2RG [Treg cell] => IL2RG (transport; PMID 31024554)
49. TGFB1 [DC / NKT / macrophage / CD4+ T cell] => TGFB1 (transport; PMID 16551245)

Genes: IL2RA, IL2RB, IL2, IL2RG, TGFBR1, TGFB1, SMAD2, SMAD3, SMAD4, IL17A, IL17F, IL12A, EBI3, IL12RB2, IL6ST, IL10RA, IL10RB, IL10, STAT5A, FOXP3, RORC, IL21, STAT1, STAT4, GZMB, IFNG

Outcomes and processes: receptor signaling pathway via jak-stat, th2 response, treg response, th1 response, th17 response, pro-inflammatory mediators, neurotphils and monocytes chemotaxis